7,12-Dimethylbenz[a]anthracene 5,6-oxide (cpd20857) in ModelSEED biochemistry

formula C20H16O, charge 0, mass 272.0; SMILES Cc1c2c(c(C)c3ccccc13)C1OC1c1ccccc1-2; InChIKey HVGNLIKFFBYBQM-UHFFFAOYSA-N

Synonyms: DMBA-5,6-epoxide

KEGG C19604

Formed in:
- NADPH + O2 + H+ + 7,12-Dimethylbenz[a]anthracene => H2O + NADP + 7,12-Dimethylbenz[a]anthracene 5,6-oxide (rxn16279, EC 1.14.14.1)
- trans-5,6-Dihydro-5,6-dihydroxy-7,12-dimethylbenz[a]anthracene => H2O + 7,12-Dimethylbenz[a]anthracene 5,6-oxide (rxn16280, EC 3.3.2.9)